Pathway: N(7)-methylguanine-tRNA biosynthesis
Organism: Streptococcus pyogenes serotype M49 (strain NZ131)

Class: tRNA modification

Member: tRNA (guanine-N(7)-)-methyltransferase, gene trmB (Spy49_1342c), UniProt B5XHV8, EC 2.1.1.33
  guanosine(46) in tRNA + S-adenosyl-L-methionine = N(7)-methylguanosine(46) in tRNA + S-adenosyl-L-homocysteine [RHEA:42708]
  Function: Catalyzes the formation of N(7)-methylguanine at position 46 (m7G46) in tRNA.
  Evidence for the pathway: by sequence model
